Enzyme: meromycolic acid enoyl-[acyl-carrier-protein] reductase
EC 1.3.1.118
Class: Oxidoreductases > Acting on the CH-CH group of donors > With NAD+ or NADP+ as acceptor
Systematic name: meromycolyl-[acyl-carrier protein]:NAD+ oxidoreductase
Also called: inhA (gene name)

Reaction
  a meromycolyl-[acyl-carrier protein] + NAD+ = a trans-Delta2-meromycolyl-[acyl-carrier protein] + NADH + H+

Reactions in KEGG
  Long-chain acyl-[acyl-carrier protein] + NAD+ <=> Long-chain trans-2-enoyl-[acyl-carrier protein] + NADH + H+ (R13261)
  Very-long-chain acyl-[acyl-carrier protein] + NAD+ <=> Very-long-chain trans-2-enoyl-[acyl-carrier protein] + NADH + H+ (R13265)
  Ultra-long-chain mono-unsaturated acyl-[acyl-carrier protein] + NAD+ <=> Ultra-long-chain mono-unsaturated trans-2-enoyl-[acyl-carrier protein] + NADH + H+ (R13269)
  Ultra-long-chain di-unsaturated acyl-[acyl-carrier protein] + NAD+ <=> Ultra-long-chain di-unsaturated trans-2-enoyl-[acyl-carrier protein] + NADH + H+ (R13273)
  Meromycolyl-[acyl-carrier protein] + NAD+ <=> trans-Delta2-Meromycolyl-[acyl-carrier protein] + NADH + H+ (R12236)

Substrates
  meromycolyl-[acyl-carrier protein]; NAD+

Products
  trans-Delta2-meromycolyl-[acyl-carrier protein]; NADH; H+

Pathways
  Mycolic acid biosynthesis (map00074)
  Metabolic pathways (map01100)
  Biosynthesis of secondary metabolites (map01110)

Comment
  InhA is a component of the fatty acid synthase (FAS) II system of Mycobacterium tuberculosis, catalysing an enoyl-[acyl-carrier-protein] reductase step. The enzyme acts on very long and unsaturated fatty acids that form the meromycolic component of mycolic acids. It extends FASI-derived C20 fatty acids to form C60 to C90 mycolic acids. The enzyme, which forms a homotetramer, is the target of the preferred antitubercular drug isoniazid.

Orthologs
  meromycolic acid enoyl-[acyl-carrier protein] reductase (inhA, K11611)

History
  EC 1.3.1.118 created 2018

References
  Quemard A et al. Enzymatic characterization of the target for isoniazid in Mycobacterium tuberculosis. Biochemistry 34:8235-41 (1995) PMID:7599116
  Rozwarski DA et al. Crystal structure of the Mycobacterium tuberculosis enoyl-ACP reductase, InhA, in complex with NAD+ and a C16 fatty acyl substrate. J Biol Chem 274:15582-9 (1999) PMID:10336454
  Marrakchi H et al. InhA, a target of the antituberculous drug isoniazid, is involved in a mycobacterial fatty acid elongation system, FAS-II. Microbiology 146 ( Pt 2):289-96 (2000) PMID:10708367
  Vilcheze C et al. Inactivation of the inhA-encoded fatty acid synthase II (FASII) enoyl-acyl carrier protein reductase induces accumulation of the FASI end products and cell  lysis of Mycobacterium smegmatis. J Bacteriol 182:4059-67 (2000) PMID:10869086
  Gurvitz A et al. Function of heterologous Mycobacterium tuberculosis InhA, a type 2 fatty acid synthase enzyme involved in extending C20 fatty acids to C60-to-C90 mycolic acids, during de novo lipoic acid synthesis in Saccharomyces cerevisiae. Appl Environ Microbiol 74:5078-85 (2008) PMID:18552191
  Chollet A et al. Crystal structure of the enoyl-ACP reductase of Mycobacterium tuberculosis (InhA) in the apo-form and in complex with the active metabolite of isoniazid pre-formed by a biomimetic approach. J Struct Biol 190:328-37 (2015) PMID:25891098
